Complex: Pyruvate decarboxylation complex, PDC5 variant
Organism: Saccharomyces cerevisiae S288C
Complex Portal accession: CPX-26771
Assembly: Homotetramer

Second most abundant pyruvate decaroboxylase complex (see also CPX-26770 and CPX-26772). Responsible for catalyzing the nonoxidative conversion of pyruvate to acetaldehyde (the direct precursor to ethanol) and carbon dioxide during alcoholic fermentation. Also involved in the decarboxylation of the more complex 2-oxo acids, primarily amino acids, which involves transamination to 2-oxo acids (step 1), and the reduction of resulting aldehydes to alcohols (step 3). Pyruvate decarboxylases are key biocatalysts in chemoenzymatic synthesis, used both in fermentation processes and in vitro applications, including the production of ephedrine, vitamin E, and phenylethanol (rose aroma).

Properties: Forms a compact homotetramer organized as a dimer of dimers with 2-fold symmetry. Within each dimer, subunit contacts involve residues from the alpha and gamma domains, whereas interdimer contacts within the tetramer occur predominantly between the beta domains.

Gene Ontology: pyruvate fermentation to ethanol (GO:0019655); aromatic amino acid family catabolic process to alcohol via Ehrlich pathway (GO:0000949); pyruvate decarboxylase activity (GO:0004737); cytoplasm (GO:0005737); nucleus (GO:0005634); catalytic complex (GO:1902494)

Components:
- magnesium(2+) (CHEBI:18420), 4 copies
- thiamine(1+) diphosphate(3-) (CHEBI:58937), 4 copies
- PDC5 (Pyruvate decarboxylase isozyme 2, UniProt P16467), 4 copies

EC: 4.1.1.74, 4.1.1.72, 4.1.1.43
Rhea reactions: RHEA:18017, RHEA:45484, RHEA:21108, RHEA:14185, RHEA:54360, RHEA:54356, RHEA:54368, RHEA:54364, RHEA:50312, RHEA:55072
Evidence: biological system reconstruction evidence based on paralogy evidence used in manual assertion (ECO:0005546)
References: PMID 9655924, PMID 26253003, PMID 18281432